Relations of Homo sapiens dimethylarsinous acid in Comparative Toxicogenomics Database, through Pathway Commons

dimethylarsinous acid is produced from arsenite(3-); methylarsonic acid; methylarsonous acid.